HDLBP: pathway-derived functional interactions
Reactome functional interaction network. Organism: Homo sapiens.

HDLBP is functionally linked, without direction, to [same complex, shared input] APOA1.